microRNA: hsa-miR-3908
Species: Mus musculus
Database: miRTarBase
Content: experimentally tested microRNA to target interactions; genes are those of the organism named

Weak evidence from HITS-CLIP聽, PMID 24038734 (1):
- Cask (calcium/calmodulin dependent serine protein kinase)
